Organism: Sus scrofa (Pig)

Sub-pathway: L-serine from 3-phospho-D-glycerate
Step 1 of 3: D-3-phosphoglycerate dehydrogenase, gene PHGDH, UniProt A5GFY8, EC 1.1.1.95, 1.1.1.399, 1.1.1.37
  (2R)-3-phosphoglycerate + NAD(+) = 3-phosphooxypyruvate + NADH + H(+) [RHEA:12641]
  (R)-2-hydroxyglutarate + NAD(+) = 2-oxoglutarate + NADH + H(+) [RHEA:49612]
  (S)-malate + NAD(+) = oxaloacetate + NADH + H(+) [RHEA:21432]

Pathway: L-serine biosynthesis (amino-acid biosynthesis) in Sus scrofa (Pig).
